Pathway figure: DNA damage signalling pathway
Paper: The radiobiology of HPV-positive and HPV-negative head and neck squamous cell carcinoma. Chumin Zhou, et al. Expert Rev Mol Med. 2020;22:e3. PMC7754878, F1
Candidate Homo sapiens genes, from OCR of the figure and alias matching: ATR, ATM, WEE1

Caption: The DNA damage signalling pathway. Accumulation of DNA damage and replication stress leads to activation of ATM- and ATR-dependent signalling pathways mediated through the CHK2 and CHK1 effector kinases, respectively. Phosphorylation of the CDC25 phosphatases (leading to inactivation or ubiquitylation-dependent degradation) or phosphorylation-dependent stabilisation of the p53 tumour suppressor protein ultimately leads to cell-cycle arrest at either the G2M or G1S checkpoints, respectively allowing for DNA damage repair. WEE1 is also a target of CHK1 kinase activity, leading to G2/M checkpoint activation.
